One lipid class (a kind of Globoside GalGb4Cer), from SwissLipids.
SMILES: [C@H]([C@@H](CCCCCCCCCCCCCCC)O)(NC(=O)*)CO[C@@H]1O[C@@H]([C@@H](O[C@@H]2O[C@@H]([C@H](O[C@@H]3[C@@H]([C@@H](O[C@H]4[C@@H]([C@H]([C@@H](O)[C@H](O4)CO)O[C@@H]5O[C@@H]([C@H](O)[C@@H]([C@H]5O)O)CO)NC(C)=O)[C@H]([C@H](O3)CO)O)O)[C@@H]([C@H]2O)O)CO)[C@@H]([C@H]1O)O)CO

This is Globoside GalGb4Cer (d18:0).